Regulon: NtrC regulon
Species: Pseudomonas stutzeri A1501
Database: RegPrecise 3
Biological process: Nitrogen assimilation
Effector: Phosphorylated NtrB, signal histidine kinase
Regulator family: Fis
Regulator locus tag: PST_0349
Regulog: NtrC - Pseudomonadaceae
Regulator type: Transcription factor
Regulation mode: activator (repressor)
Size: 5 genes in 3 operons
Method: comparative genomics reconstruction; positions are relative to the first gene's start codon

Regulated operons:
Operon ntrB-ntrC
  Site: TGCACCTGTTTGGTGCG at 1 (score 5.2)
  ntrB (PST_0350): Nitrogen regulation protein NR(II) (EC 2.7.3.-)
  ntrC (PST_0349): Nitrogen regulation protein NR(I), Fis family
Operon glnK-amtB
  Sites: TGCACAAAAAATGAGCA at -329 (score 4.8); CGCACCATTTTCGTGCG at -296 (score 5.5)
  glnK (PST_0502): Nitrogen regulatory protein P-II
  amtB (PST_0503): Ammonium transporter
Operon glnA
  Sites: CGCACCAAAACAATGCG at -243 (score 4.6); CGCACCATTAACGCGCA at -212 (score 4.9)
  glnA (PST_0353): Glutamine synthetase type I (EC 6.3.1.2)
